5-dehydro-6-demethoxyfumagillol,2-oxoglutarate:oxygen oxidoreductase (6-hydroxylating)
KEGG reaction R13122

Equation:
5-Dehydro-6-demethoxyfumagillol + 2-Oxoglutarate + Oxygen <=> 5-Dehydro-6-demethoxy-6-hydroxyfumagillol + Succinate + CO2

Compounds:
  Oxygen (C00007, O2)
  CO2 (C00011, CO2)
  2-Oxoglutarate (C00026, C5H6O5)
  Succinate (C00042, C4H6O4)
  5-Dehydro-6-demethoxyfumagillol (C22629, C15H22O3)
  5-Dehydro-6-demethoxy-6-hydroxyfumagillol (C22631, C15H22O4)

Pathways:
  Biosynthesis of various antibiotics (map00998)
  Metabolic pathways (map01100)
  Biosynthesis of secondary metabolites (map01110)

Modules:
  Fumagillin biosynthesis, farnesyl-PP => fumagillin (M00969)

Enzymes:
  5-dehydro-6-demethoxyfumagillol dioxygenase (EC 1.14.11.82)

Orthologs:
  5-dehydro-6-demethoxyfumagillol dioxygenase (AF480, K22570)
